Reaction: CMP (MNXM1103302) + GD1a (MNXM1105969) = CMP-N-acetyl-beta-neuraminate (MNXM1103953) + CPD-7188 (MNXM727105)
Not balanced or not checked.

The same reaction in each source database:
- ModelSEED: CMP-N-acetylneuraminate + CPD-7188 = CMP + H+ + GD1a

Names: CMP-N-acetylneuraminate:D-galactosyl-N-acetyl-D-galactosaminyl-(N-acetylneuraminyl)-D-galactosyl-D-glucosylceramide N-acetylneuraminyltransferase; 2.4.99.2-RXN.c; CMP-N-acetylneuraminate:D-galactosyl-N-acetyl-D-galactosaminyl-(N-acetylneuraminyl)-D-galactosyl-D-glucosyl(1<->1)ceramide N-acetylneuraminyltransferase; CMP-N-acetylneuraminate:D-galactosyl-N-acetyl-D-galactosaminyl-(N-acetylneuraminyl)-D-galactosyl-D-glucosyl-(1<->1)-ceramide N-acetylneuraminyltransferase; monosialoganglioside sialyltransferase
EC numbers: 2.4.99.2 (Transferred entry: 2.4.3.2)
Source identifiers: ModelSEED rxn17631
MetaNetX MNXR174162
